Caption: General scheme for non-polar and polar lipid biosynthesis (based on Ref. [–]). Glycerol phosphate pathway for synthesis of triacylglycerols. Two subsequent acylation steps of glycerol phosphate by glycerol 3-phosphate acyltransferase (GPAT) and 1-acylglycerol-3-phosphate acyltransferase (AGPAT) lead to phosphatidic acid (PA). A lipin family enzyme then converts PA into diacylglycerol (DAG). DAG can enter the Kennedy pathway for phosphatidylcholine or after the addition of a third acyl chain can be converted to triacylglycerol (TAG) through the action of diacylglycerol acyltransferase (DGAT). The Kennedy pathway of PC. After phosphorylation of choline catalysed by choline kinase (CK) CTP:phosphocholine cytidylyltransferase (CCT) catalyses activation of phosphocholine with cytidine triphosphate (CTP). This activated form is transferred to DAG and PC is formed. This reaction is catalysed by cholinephosphotransferase (CPT). The remodeling Lands cycle for PC. Phospholipase A2 (PLA2) hydrolyses the acyl chain from the sn-2 position of a PC and generates a lysophosphatidylcholine (LPC). Subsequently lysophosphatidylcholine acyltransferase (LPCAT) catalyses reacylation of LPC with a second fatty acid (in the form of fatty acyl-CoA). Other abbreviations: ATP-adenosine triphosphate; ADP-adenosine diphosphate; CDP-cytidine diphosphate; CMP-cytidine monophosphate; PP-diphosphate; CoA-coenzyme A
Paper: Role of Phospholipid Flux during Milk Secretion in the Mammary Gland. Michał Smoczyński. J Mammary Gland Biol Neoplasia. 2017;22(2):117-129. PMC5488156, F1
Pathway figure: General scheme for non-polar and polar lipid biosynthesis (based on Ref
